NUAK2
Organism: Homo sapiens
Identifier: Q9H093
Protein name: NUAK family SNF1-like kinase 2

Regulation collected from pathway and interaction resources:
- STK11 (Serine/threonine-protein kinase STK11) activates NUAK2 [BEL-Large-Corpus, Kinexus, PhosphoNetworks, PhosphoSite, SIGNOR, dbPTM, iPTMnet, phosphoELM; PMID 14976552, 17242355, 18083107]
- AR (Androgen receptor) regulates transcription of NUAK2 [HTRIdb; PMID 20610535]
- FOXP3 (Forkhead box protein P3) regulates transcription of NUAK2 [HTRIdb; PMID 20554955]
- STAT6 (Signal transducer and activator of transcription 6) regulates transcription of NUAK2 [PAZAR; PMID 21828071]
- Phosphorylation at Tyr131 by STK11 [KEA; PMID 18083107]
- Phosphorylation at Thr208 by STK11 [BEL-Large-Corpus, KEA, PhosphoNetworks, PhosphoSite, SIGNOR, dbPTM, phosphoELM; PMID 14976552]
- Phosphorylation at Ser573 by STK11 [KEA; PMID 17242355]
- Binding partners, no direction known: APP [HINT, InnateDB; PMID 21244100, 21832049]

Intercellular roles and location: intracellular, receptor, transmembrane
SIGNOR pathways: YAP/TAZ regulation